Candidate Homo sapiens genes, from OCR of the figure and alias matching: FES, LTA, TRADD, BAD, MCL1, TRA, SP3, 100187907, MYC
Candidate Mus musculus genes, from OCR of the figure and alias matching: Fes, Lta, Tradd, Bad, Mcl1, da, Sp3, tp, Myc

Caption: Upregulated genes involved in apoptosis signaling at 1 day after a single dose of 2 Gy Fe ions. Arborescence diagram indicates apoptosis pathway with the identified upregulated genes indicated in green. Pathway diagram was adapted from Wikipathways and modified with Pathvisio. Changes are shown compared to gene expression in sham irradiated cells (N = 3, n = 12).
Paper: Differential Impact of Single-Dose Fe Ion and X-Ray Irradiation on Endothelial Cell Transcriptomic and Proteomic Responses. Bjorn Baselet, et al. Front Pharmacol. 2017;8:570. PMC5622284, F4
Pathway figure: Upregulated genes involved in apoptosis signaling at 1 day after a single dose of 2 Gy Fe ions
